A KEGG ortholog group

Pathways:
Cytokine-cytokine receptor interaction (map04060)
PI3K-Akt signaling pathway (map04151)
JAK-STAT signaling pathway (map04630)

Diseases:
Primary localized cutaneous amyloidosis (H01217)
Hyper-IgE syndrome (H01968)

Functional classification:
KEGG Orthology (KO) > Brite Hierarchies > Protein families: signaling and cellular processes > Cytokine receptors
Cytokine receptors > Interleukin receptor families > IL6/12 receptor family

The ortholog described above: oncostatin M receptor
KEGG ortholog K05057
Symbol: OSMR

Genes in model organisms:
Homo sapiens (human): OSMR
Mus musculus (house mouse): Osmr
Rattus norvegicus (rat): Osmr
Danio rerio (zebrafish): osmr

Cross-references:
GO: 0004924

References:
Mosley B et al. Dual oncostatin M (OSM) receptors. Cloning and characterization of an alternative signaling subunit conferring OSM-specific receptor activation. J Biol Chem 271:32635-43 (1996) PMID:8999038
Grotzinger J. Molecular mechanisms of cytokine receptor activation. Biochim Biophys Acta 1592:215-23 (2002) doi:10.1016/S0167-4889(02)00316-6
